CHTF8 (CTF8, chromosome transmission fidelity factor 8 homolog (S. cerevisiae))
Signalling relations curated in SPIKE. Organism: Homo sapiens.

Interacts with: WBP4 [PMID 16055720]